Organism: Mus musculus

Receptors in cell-cell communication lists:
1. Lrp6 (Low-density lipoprotein receptor-related protein 6): listed by CellTalkDB, ConnectomeDB2025, LIANA mouse consensus; inferred from the human pair; PMID 17765217, 12900447, 19553665
2. Lrp4 (Low-density lipoprotein receptor-related protein 4): listed by ConnectomeDB2025, LIANA mouse consensus; PMID 19116665
3. Lrp5 (Low-density lipoprotein receptor-related protein 5): listed by LIANA mouse consensus, OmniPath ligrecextra; PMID 20724449
4. A0A0N4SUL9: listed by OmniPath ligrecextra; PMID 21944579, 20724449, 12900447
5. Q8BQD1: listed by OmniPath ligrecextra; inhibition
6. Wnt1 (Proto-oncogene Wnt-1): listed by OmniPath ligrecextra; inhibition
7. Wnt10a (Protein Wnt-10a): listed by OmniPath ligrecextra; inhibition
8. Wnt10b (Protein Wnt-10b): listed by OmniPath ligrecextra; inhibition
9. Wnt16 (Protein Wnt-16): listed by OmniPath ligrecextra; inhibition
10. Wnt2 (Protein Wnt-2): listed by OmniPath ligrecextra; inhibition
11. Wnt2b (Protein Wnt-2b): listed by OmniPath ligrecextra; inhibition
12. Wnt3 (Proto-oncogene Wnt-3): listed by OmniPath ligrecextra; inhibition
13. Wnt3a (Protein Wnt-3a): listed by OmniPath ligrecextra; inhibition
14. Wnt4 (Protein Wnt-4): listed by OmniPath ligrecextra; inhibition
15. Wnt6 (Protein Wnt-6): listed by OmniPath ligrecextra; inhibition
16. Wnt7a (Protein Wnt-7a): listed by OmniPath ligrecextra; inhibition
17. Wnt7b (Protein Wnt-7b): listed by OmniPath ligrecextra; inhibition
18. Wnt8a (Protein Wnt-8a): listed by OmniPath ligrecextra; inhibition
19. Wnt9a (Protein Wnt-9a): listed by OmniPath ligrecextra; inhibition
20. Wnt9b (Protein Wnt-9b): listed by OmniPath ligrecextra; inhibition

Ligand: Sostdc1
Protein name: Sclerostin domain-containing protein 1